Reaction: selenite + 6 a reduced ferredoxin [iron-sulfur] cluster + 7 H(+) = hydrogenselenide + 6 an oxidized ferredoxin [iron-sulfur] cluster + 3 H2O
Mass and charge balanced.
Compounds:
- selenite (MNXM1157; chebi:18212), O3Se, charge -2, SMILES O=[Se]([O-])[O-]
- a reduced ferredoxin [iron-sulfur] cluster (MNXM169; metacycM:Reduced-ferredoxins), Fe2S2*8, charge 1, SMILES [*][*][Fe+2]1([*][*])[S-2][Fe+3]([*][*])([*][*])[S-2]1
- H(+) (MNXM1; mnx:PROTON), H, charge 1, SMILES [H+]
- hydrogenselenide (MNXM1368697; chebi:29317), HSe, charge -1, SMILES [H][Se-]
- an oxidized ferredoxin [iron-sulfur] cluster (MNXM178; metacycM:Oxidized-ferredoxins), Fe2S2*8, charge 2, SMILES [*][*][Fe+3]1([*][*])[S-2][Fe+3]([*][*])([*][*])[S-2]1
- H2O (WATER; mnx:WATER), H2O, charge 0, SMILES [H]O[H]

The same reaction in each source database:
- BiGG: 3 H2O H2O + Selenide + 6 Oxidized ferredoxin = 7 H+ + Selenite + 6 Reduced ferredoxin
- BiGG: 6 H+ + 3 H2O H2O + Selenide + 6 Oxidized ferredoxin = Selenite + 6 Reduced ferredoxin
- BiGG: 3 H2O H2O + 6 H+ + 6 Oxidized ferredoxin + Selenide = 6 Reduced ferredoxin + Selenite
- KEGG: Hydrogen selenide + 6 Oxidized ferredoxin + 3 H2O <=> Selenite + 6 Reduced ferredoxin + 8 H+
- ModelSEED: 3 H2O + Selenide + 6 Oxidizedferredoxin = 7 H+ + Selenite + 6 Reducedferredoxin
- ModelSEED: 7 H+ + Selenite + 6 Reducedferredoxin = 3 H2O + Selenide + 6 Oxidizedferredoxin

Names: Selenite:ferredoxin oxidoreductase; Selenite:ferredoxin oxidoreductase, cytosol; Selenite:ferredoxin oxidoreductase, mitochondria; hydrogen-sulfide:ferredoxin oxidoreductase; Hydrogen-sulfide:ferredoxin oxidoreductase; R03600; rxn764_p; R_SELTORm; assimilatory sulfite reductase (ferredoxin)
EC numbers: 1.8.7.1 (assimilatory sulfite reductase (ferredoxin))
Source identifiers: BiGG SELTOR_c, BiGG SELTORc, BiGG SELTORm, KEGG R03600, ModelSEED rxn11987, ModelSEED rxn32294, ModelSEED rxn35488
MetaNetX MNXR104324
